CD200R1: pathway-derived functional interactions
Reactome functional interaction network. Organism: Homo sapiens.

- CD200R1 is functionally linked, without direction, to [same complex, shared input] CD200.